Category: Psychoses, Drug
Organism: Homo sapiens
Source: DisGeNet, disease

Members (21):
1. ACE, ADORA2A, AKT1, CALR, CAMK2B, DTNBP1, ESR1, GCLM, GRM2, GSTP1, HPGDS, HTR1A, HTR6, NPY1R, OPRM1, PHB1, PICK1, RGS9, SLC6A3, SNCA, SOD2